Organism: Homo sapiens

Complexes listed under this subunit:
- [this subunit] x2 [PDB; PDB:4kh2, PDB:4obr, PDB:6i6r, PDB:4kgl, PDB:3w81, PDB:6i6x, PDB:4mj2, PDB:4kgj]

Subunit: IDUA